Organism: Legionella pneumophila (strain Paris)

Member: tRNA (guanine-N(7)-)-methyltransferase, gene trmB (lpp0545), UniProt Q5X7R0, EC 2.1.1.33
  guanosine(46) in tRNA + S-adenosyl-L-methionine = N(7)-methylguanosine(46) in tRNA + S-adenosyl-L-homocysteine [RHEA:42708]
  Evidence for the pathway: by sequence model

Pathway: N(7)-methylguanine-tRNA biosynthesis (trna modification) in Legionella pneumophila (strain Paris).
